D-2-hydroxyglutarate dehydrogenase
Rhea reaction RHEA:38295

Enzyme classification: EC 1.1.99.39, D-2-hydroxyglutarate dehydrogenase
Equation: (R)-2-hydroxyglutarate + A = 2-oxoglutarate + AH2
Left side:
- (R)-2-hydroxyglutarate [(R)-2-hydroxyglutarate(2−)]: CHEBI:15801; formula C5H6O5, charge -2; SMILES O=C([O-])CC[C@@H](O)C(=O)[O-]
- A [hydrogen acceptor]: CHEBI:13193; formula R, charge 0; SMILES *
Right side:
- 2-oxoglutarate [2-oxoglutarate(2−)]: CHEBI:16810; formula C5H4O5, charge -2; SMILES O=C([O-])CCC(=O)C(=O)[O-]
- AH2 [hydrogen donor]: CHEBI:17499; formula H2R, charge 0; SMILES [H]*[H]
Reaction SMILES (left to right): O=C([O-])CC[C@@H](O)C(=O)[O-].*>>O=C([O-])CCC(=O)C(=O)[O-].[H]*[H]
Status: approved, chemically balanced.
Gene Ontology function: GO:0051990 (R)-2-hydroxyglutarate dehydrogenase activity
Cross-references: MetaCyc RXN-14932; KEGG R10575
General form of 5 reaction(s):
- (R)-2-hydroxyglutarate + NAD(+) = 2-oxoglutarate + NADH + H(+) (RHEA:49612)
- (R)-2-hydroxyglutarate + NADP(+) = 2-oxoglutarate + NADPH + H(+) (RHEA:51192)
- (R)-2-hydroxyglutarate + pyruvate = (R)-lactate + 2-oxoglutarate (RHEA:51608)
- (R)-2-hydroxyglutarate + oxaloacetate = (R)-malate + 2-oxoglutarate (RHEA:51612)
- (R)-2-hydroxyglutarate + FAD + H(+) = FADH2 + 2-oxoglutarate (RHEA:57168)

Enzymes curated in Swiss-Prot (14 proteins, 14 organisms):
- Arabidopsis thaliana (Mouse-ear cress): D2HGDH, D-2-hydroxyglutarate dehydrogenase, mitochondrial (O23240; experimental; PMID:19586914)
- Escherichia coli (strain K12): ydiJ, D-2-hydroxyglutarate dehydrogenase (P77748; physiological direction left-to-right; experimental; PMID:36144368)
- Homo sapiens (Human): D2HGDH, D-2-hydroxyglutarate dehydrogenase, mitochondrial (Q8N465; physiological direction left-to-right; experimental; PMID:15070399, PMID:15609246, PMID:16037974, PMID:20020533, PMID:33431826, PMID:16442322)
- Pantoea ananatis (strain AJ13355): ydiJ, D-2-hydroxyglutarate dehydrogenase (A0A0H3KZS3; physiological direction left-to-right; experimental; PMID:36144368)
- Rattus norvegicus (Rat): D2hgdh, D-2-hydroxyglutarate dehydrogenase, mitochondrial (P84850; experimental; PMID:15070399)
- Stutzerimonas stutzeri (strain A1501) (Pseudomonas stutzeri): d2hgdh, D-2-hydroxyglutarate dehydrogenase (A4VGK4; physiological direction left-to-right; experimental; PMID:28827360, PMID:30131334)
- Xanthomonas citri pv. viticola (strain LMG 965 / NCPPB 2475 / ICMP 3867 / CFBP 7660) (Xanthomonas campestris pv. viticola): XVT_549, D-2-hydroxyglutarate dehydrogenase (P0DV35; physiological direction left-to-right; experimental; PMID:34555022)
- Bos taurus (Bovine): D2HGDH, D-2-hydroxyglutarate dehydrogenase, mitochondrial (Q1JPD3; by similarity)
- Danio rerio (Zebrafish) (Brachydanio rerio): d2hgdh, D-2-hydroxyglutarate dehydrogenase, mitochondrial (A1L258; by similarity)
- Haemophilus influenzae (strain ATCC 51907 / DSM 11121 / KW20 / Rd): HI_1163, D-2-hydroxyglutarate dehydrogenase (Q57252; physiological direction left-to-right; by similarity)
- Mus musculus (Mouse): D2hgdh, D-2-hydroxyglutarate dehydrogenase, mitochondrial (Q8CIM3; by similarity)
- Oryza sativa subsp. indica (Rice): D2HGDH, Probable D-2-hydroxyglutarate dehydrogenase, mitochondrial (B8B7X6)
- Oryza sativa subsp. japonica (Rice): D2HGDH, Probable D-2-hydroxyglutarate dehydrogenase, mitochondrial (Q7XI14)
- Pseudomonas putida (strain ATCC 47054 / DSM 6125 / CFBP 8728 / NCIMB 11950 / KT2440): ydiJ, D-2-hydroxyglutarate dehydrogenase (Q88EH0; physiological direction left-to-right; by similarity; PMID:31064836)

Literature: PMID:33431826, PMID:34555022, PMID:19586914
